MNXR132885: beta-lactamase

Reaction: cefuroxime (MNXM103623) + H2O (WATER) = Substituted beta-amino acid (MNXM740674)
Not balanced or not checked.
EC numbers: 3.5.2.6 (beta-lactamase)

The same reaction in each source database:
- SABIO-RK 6696: H2O + Cefuroxime = Substituted beta-amino acid
